Undecaprenyl-diphospho-N-acetylmuramoyl-(N-acetylglucosamine)-L- alanyl-D-isoglutaminyl-L-lysyl-(glycyl)5-D-alanyl-D-alanine (cpd03493) in ModelSEED biochemistry

formula C104H170N14O30P2, charge -2, mass 2157.0; SMILES CC(=O)N[C@H]1[C@H](O[C@H]2[C@H](O[C@H](C)C(=O)N[C@@H](C)C(=O)N[C@H](CCC(=O)N[C@@H](CCCCNC(=O)CNC(=O)CNC(=O)CNC(=O)CNC(=O)C[NH3+])C(=O)N[C@H](C)C(=O)N[C@H](C)C(=O)[O-])C(N)=O)[C@@H](NC(C)=O)[C@@H](OP(=O)([O-])OP(=O)([O-])OC/C=C(/C)CC/C=C(/C)CC/C=C(/C)CC/C=C(/C)CC/C=C(/C)CC/C=C(/C)CC/C=C(/C)CC/C=C(/C)CC/C=C(\C)CC/C=C(\C)CCC=C(C)C)O[C@@H]2CO)O[C@H](CO)[C@@H](O)[C@@H]1O; InChIKey CXIOLGPNCLFPPI-SUNKJSOLSA-L

Synonyms: MurNAc-L-Ala-D-isoglutaminyl-L-Lys-(N(6)-penta-Gly)-D-Ala-D-Ala-diphospho-di-trans,octa-cis-undecaprenyl-GlcNAc; Undecaprenyl-diphospho-N-acetylmuramoyl-(N-acetylglucosamine)-L-alanyl-D-isoglutaminyl-L-lysyl-(glycyl)5-D-alanyl-D-alanine

KEGG C05895; ChEBI 62236

Formed in:
- Undecaprenyl-diphospho-N-acetylmuramoyl-(N-acetylglucosamine)-L-alanyl-D-isoglutaminyl-L-lysyl-D-alanyl-D-alanine + 5 Glycyl-tRNA(Gly) <=> 5 H+ + Undecaprenyl-diphospho-N-acetylmuramoyl-(N-acetylglucosamine)-L- alanyl-D-isoglutaminyl-L-lysyl-(glycyl)5-D-alanyl-D-alanine + 5 tRNA(Gly) (rxn06837, EC 2.3.2.10)
- 2 Glycyl-tRNA(Gly) + Und-PP-MurNAc-(GlcNAc)-L-Ala-D-isoglutaminyl-L-Lys-(Gly)3-D-Ala-D-Ala <=> 2 H+ + Undecaprenyl-diphospho-N-acetylmuramoyl-(N-acetylglucosamine)-L- alanyl-D-isoglutaminyl-L-lysyl-(glycyl)5-D-alanyl-D-alanine + 2 tRNA(Gly) (rxn14198, EC 2.3.2.18)